A compound

## Properties
* Formula: C5H5ClO3
* Exact mass: 147.9927
* Mol weight: 148.54

## Reactions
* 6-Oxo-2-hydroxy-7-(4'-chlorophenyl)-3,8,8-trichloroocta-2E,4E,7E-trienoate + H2O <=> 2-(4'-Chlorophenyl)-3,3-dichloropropenoate + this compound (R05363, EC 3.7.1.-)

## Pathways
* Dioxin degradation (map00621)
* Degradation of aromatic compounds (map01220)

Name of this compound: 2-Hydroxy-3-chloropenta-2,4-dienoate
KEGG compound C11353

## Cross-references
* PubChem: 13528
* ChEBI: 1121
* J-GLOBAL: J2.774.161D
